Biosynthesis of cycloaspeptide A, cycloaspeptide E in Penicillium  soppii CBS:869.70

Organism: Penicillium  soppii CBS:869.70 (NCBI taxon 69789)
Biosynthetic class: NRPS, Type I (release by macrolactamization (Terminal condensation domain) [doi:10.1039/c8sc00717a])
Locus: PP496886.1, positions 1-21906. Evidence linking the locus to the compound: Heterologous expression [doi:10.1039/c8sc00717a, doi:10.1039/C8SC00717A]; Knock-out studies [doi:10.1039/C8SC00717A]
Annotation: completeness complete, quality questionable, entry pending.

pentapeptide

Compounds
- cycloaspeptide A: C36H43N5O6, 641.3213 Da; class Macrocyclic; SMILES C[C@H]1C(=O)N([C@H](C(=O)N[C@H](C(=O)N([C@H](C(=O)NC2=CC=CC=C2C(=O)N1)CC3=CC=C(C=C3)O)C)CC(C)C)CC4=CC=CC=C4)C; structure evidence: NMR [doi:10.1039/c8sc00717a]; Mass spectrometry [doi:10.1039/c8sc00717a]; X-ray crystallography [doi:10.1099/ijs.0.64160-0]; database ids pubchem:11296670
- cycloaspeptide E: C36H43N5O5, 625.3264 Da; class Macrocyclic; SMILES C[C@H]1C(=O)N([C@H](C(=O)N[C@H](C(=O)N([C@H](C(=O)NC2=CC=CC=C2C(=O)N1)CC3=CC=CC=C3)C)CC(C)C)CC4=CC=CC=C4)C; bioactivity: insecticidal; structure evidence: NMR [doi:10.1021/np060219c, doi:10.1039/c8sc00717a]; Mass spectrometry [doi:10.1021/np060219c, doi:10.1039/c8sc00717a]; Total synthesis [doi:10.1021/np060219c]; database ids pubchem:16091096

Assembly line
Module PscyB on pscyB (NRPS type1): adenylation selecting anthranilic acid - PCP
Module PscyB on pscyB (NRPS type1): condensation - adenylation selecting alanine - PCP
Module PscyB on pscyB (NRPS type1): condensation - adenylation selecting N-Methyl-L-phenylalanine - PCP
Module PscyB on pscyB (NRPS type1): condensation - adenylation selecting leucine - PCP. inactive
Module PscyB on pscyB (NRPS type1): condensation - adenylation selecting N-methyl-L-phenylalanine, N-Methyl-L-tyrosine - Terminal condensation domain (Ct) - PCP

Genes, in cluster order
- pscyA (WXH65810.1): N-methyltransferase
- pscyB (WXH65811.1): nonribosomal peptide synthetase. predicted role: biosynthetic; domain order AMP-binding - PCP - Condensation_DCL - AMP-binding - PCP - Condensation_DCL - AMP-binding - PCP - Condensation_DCL - AMP-binding - PCP - Condensation_DCL - AMP-binding - PCP - Condensation_DCL

References: doi:10.1039/c8sc00717a, doi:10.1039/C8SC00717A, doi:10.1099/ijs.0.64160-0, doi:10.1021/np060219c